One subsystem of iACB23LX: Novel high-quality model of A. baumannii ATCC 17978 (BioModels MODEL2309120001), a genome-scale metabolic model of Acinetobacter baumannii ATCC 17978: 213 reactions and 265 genes (part 1 of 2).

reaction | equation | compartment | EC | gene rule | PMID
L-aminoadipate-semialdehyde dehydrogenase (NADH) | L 2 Aminoadipate 6 semialdehyde + H2O + Nicotinamide adenine dinucleotide → L 2 Aminoadipate + 2 H+ + Nicotinamide adenine dinucleotide - reduced | cytosol | 1.2.1.31 | - | -
2 aminoadipate transaminase | 2 Oxoadipate + L-Glutamate ⇌ L 2 Aminoadipate + 2-Oxoglutarate | cytosol | 2.6.1.39 | YP_001086428.1 | -
Acetylornithine transaminase | N2-Acetyl-L-ornithine + 2-Oxoglutarate ⇌ N-Acetyl-L-glutamate 5-semialdehyde + L-Glutamate | cytosol | 2.6.1.11 | YP_001084965.1 | -
N-acetyl-g-glutamyl-phosphate reductase | N-Acetyl-L-glutamate 5-semialdehyde + Nicotinamide adenine dinucleotide phosphate + Phosphate ⇌ N-Acetyl-L-glutamyl 5-phosphate + H+ + Nicotinamide adenine dinucleotide phosphate - reduced | cytosol | 1.2.1.38 | YP_001084942.1 | -
N-acetylglutamate synthase | Acetyl-CoA + L-Glutamate → N-Acetyl-L-glutamate + Coenzyme A + H+ | cytosol | 2.3.1.1 | YP_001083128.1 or YP_001083758.1 | -
Acetylglutamate kinase | N-Acetyl-L-glutamate + ATP → N-Acetyl-L-glutamyl 5-phosphate + ADP | cytosol | 2.7.2.8 | YP_001083922.2 | -
Aspartate transaminase | 2-Oxoglutarate + L-Aspartate ⇌ L-Glutamate + Oxaloacetate | cytosol | 2.6.1.1 | YP_001084498.1 or YP_001085528.1 or YP_001086361.1 | -
Glutamate 5-kinase | ATP + L-Glutamate → ADP + L-Glutamate 5-phosphate | cytosol | 2.7.2.11 | YP_001085517.2 | -
Glutamate-5-semialdehyde dehydrogenase | L-Glutamate 5-phosphate + H+ + Nicotinamide adenine dinucleotide phosphate - reduced → L-Glutamate 5-semialdehyde + Nicotinamide adenine dinucleotide phosphate + Phosphate | cytosol | 1.2.1.41 | YP_001083544.1 | -
L-glutamate 5-semialdehyde dehydratase (spontaneous) | L-Glutamate 5-semialdehyde → 1-Pyrroline-5-carboxylate + H2O + H+ | cytosol | - | none (spontaneous) | -
Pyrroline-5-carboxylate reductase | 1-Pyrroline-5-carboxylate + 2 H+ + Nicotinamide adenine dinucleotide phosphate - reduced → Nicotinamide adenine dinucleotide phosphate + L-Proline | cytosol | 1.5.1.2 | YP_001083661.1 or YP_001084260.1 | -
Proline dehydrogenase | Flavin adenine dinucleotide oxidized + L-Proline → 1-Pyrroline-5-carboxylate + Flavin adenine dinucleotide reduced + 3 H+ | cytosol | 1.5.-.-, 1.5.99.8 | YP_001084557.1 | -
Pyrroline-5-carboxylate reductase(nadh) | 1-Pyrroline-5-carboxylate + 2 H+ + Nicotinamide adenine dinucleotide - reduced → Nicotinamide adenine dinucleotide + L-Proline | cytosol | 1.5.1.2, 1.5.99.8 | YP_001083661.1 or YP_001084260.1 | -
Glutamyl-tRNA synthetase | ATP + L-Glutamate + TRNA (Glu) → AMP + L-Glutamyl-tRNA(Glu) + Diphosphate | cytosol | 6.1.1.17, 6.1.1.24 | YP_001083324.1 or YP_001086205.1 | -
Glutamyl-tRNA reductase | L-Glutamyl-tRNA(Glu) + H+ + Nicotinamide adenine dinucleotide phosphate - reduced → L-Glutamate 1-semialdehyde + Nicotinamide adenine dinucleotide phosphate + TRNA (Glu) | cytosol | 1.2.1.70 | YP_001083873.2 | -
Glutamate-1-semialdehyde aminotransferase | L-Glutamate 1-semialdehyde ⇌ 5-Amino-4-oxopentanoate | cytosol | 5.4.3.8 | YP_001085484.1 | -
Porphobilinogen synthase | 2 5-Amino-4-oxopentanoate → 2 H2O + H+ + Porphobilinogen | cytosol | 4.2.1.24 | YP_001083940.1 | -
Hydroxymethylbilane synthase | H2O + 4 Porphobilinogen → Hydroxymethylbilane + 4 Ammonium | cytosol | 2.5.1.61, 4.3.1.8 | YP_001083339.1 | -
Uroporphyrinogen-III synthase | Hydroxymethylbilane → H2O + Uroporphyrinogen III | cytosol | 4.2.1.75 | YP_001083340.1 | -
Uroporphyrinogen methyltransferase | 2 S-Adenosyl-L-methionine + Uroporphyrinogen III → 2 S-Adenosyl-L-homocysteine + Dihydrosirohydrochlorin + H+ | cytosol | 2.1.1.107 | YP_001085712.1 | -
Uroporphyrinogen decarboxylase (uroporphyrinogen III) | 4 H+ + Uroporphyrinogen III → 4 CO2 + Coproporphyrinogen III | cytosol | 4.1.1.37 | YP_001085391.1 | -
Coproporphyrinogen oxidase (O2 required) | Coproporphyrinogen III + 2 H+ + O2 → 2 CO2 + 2 H2O + Protoporphyrinogen IX | cytosol | 1.3.3.3 | YP_001086028.1 or YP_001086107.1 | -
Protoporphyrinogen oxidase (aerobic) | 1.5 O2 + Protoporphyrinogen IX → 3 H2O + Protoporphyrin | cytosol | 1.3.3.4 | YP_001083896.1 or YP_001084722.1 | -
Ferrochelatase | Fe2+ + Protoporphyrin → 2 H+ + Protoheme C34H30FeN4O4 | cytosol | 4.99.1.1 | YP_001083226.1 or YP_001083443.1 | -
Heme O synthase | Farnesyl diphosphate + H2O + Protoheme C34H30FeN4O4 → Heme O C49H56FeN4O5 + Diphosphate | cytosol | 2.5.1.- | YP_001085199.1 | -
Oxygen Independent coproporphyrinogen-III oxidase | 2 S-Adenosyl-L-methionine + Coproporphyrinogen III → 2 CO2 + 2 5'-Deoxyadenosine + 2 L-Methionine + Protoporphyrinogen IX | cytosol | 1.3.98.3, 1.3.99.22 | YP_001083458.1 | -
Methionine adenosyltransferase | ATP + H2O + L-Methionine → S-Adenosyl-L-methionine + Phosphate + Diphosphate | cytosol | 2.5.1.6 | YP_001084548.1 | -
Homocysteine S-methyltransferase | S-Adenosyl-L-methionine + L-Homocysteine → S-Adenosyl-L-homocysteine + H+ + L-Methionine | cytosol | 2.1.1.10 | YP_001083956.1 or YP_001086201.1 | -
Histidinol-phosphate transaminase | L-Glutamate + 3-(Imidazol-4-yl)-2-oxopropyl phosphate → 2-Oxoglutarate + L-Histidinol phosphate | cytosol | 2.6.1.9 | YP_001083734.1 | -
Glutamate synthase  NADH2 | 2-Oxoglutarate + L-Glutamine + H+ + Nicotinamide adenine dinucleotide - reduced → 2 L-Glutamate + Nicotinamide adenine dinucleotide | cytosol | 1.4.1.14 | YP_001085074.1 | -
Isoleucine transaminase | 2-Oxoglutarate + L-Isoleucine ⇌ (S)-3-Methyl-2-oxopentanoate + L-Glutamate | cytosol | 2.6.1.42 | YP_001085912.2 | -
Leucine transaminase | 2-Oxoglutarate + L-Leucine ⇌ 4-Methyl-2-oxopentanoate + L-Glutamate | cytosol | 2.6.1.42, 2.6.1.6, 2.6.1.67 | YP_001085912.2 | -
Phenylalanine transaminase | 2-Oxoglutarate + L-Phenylalanine ⇌ L-Glutamate + Phenylpyruvate | cytosol | 2.6.1.1, 2.6.1.5, 2.6.1.57, 2.6.1.9 | YP_001083168.1 or YP_001083734.1 or YP_001084498.1 or YP_001085022.1 or YP_001085528.1 or YP_001086361.1 | -
Phosphoserine transaminase | 3-Phosphohydroxypyruvate + L-Glutamate → 2-Oxoglutarate + O-Phospho-L-serine | cytosol | 2.6.1.52 | YP_001085636.2 | -
Glutamate synthase (NADPH) | 2-Oxoglutarate + L-Glutamine + H+ + Nicotinamide adenine dinucleotide phosphate - reduced → 2 L-Glutamate + Nicotinamide adenine dinucleotide phosphate | cytosol | 1.4.1.13 | YP_001085074.1 or YP_001085930.1 or (YP_001086181.1 and YP_001086182.1) | -
Tyrosine transaminase | 2-Oxoglutarate + L-Tyrosine ⇌ 3-(4-Hydroxyphenyl)pyruvate + L-Glutamate | cytosol | 2.6.1.1, 2.6.1.5, 2.6.1.57, 2.6.1.9 | YP_001083168.1 or YP_001083734.1 or YP_001084498.1 or YP_001085022.1 or YP_001085528.1 or YP_001086361.1 | -
Tyrosine transaminase  irreversible | 3-(4-Hydroxyphenyl)pyruvate + L-Glutamate → 2-Oxoglutarate + L-Tyrosine | cytosol | 2.6.1.1, 2.6.1.5, 2.6.1.57, 2.6.1.9 | YP_001083168.1 or YP_001083734.1 or YP_001085528.1 | -
Valine transaminase | 2-Oxoglutarate + L-Valine ⇌ 3-Methyl-2-oxobutanoate + L-Glutamate | cytosol | 2.6.1.42, 2.6.1.6 | YP_001086008.1 | -
2-isopropylmalate synthase | 3-Methyl-2-oxobutanoate + Acetyl-CoA + H2O → 3-Carboxy-3-hydroxy-4-methylpentanoate + Coenzyme A + H+ | cytosol | 2.3.3.13 | YP_001083529.1 | -
2-isopropylmalate hydratase | 2-Isopropylmaleate + H2O ⇌ 3-Carboxy-3-hydroxy-4-methylpentanoate | cytosol | 4.2.1.33 | - | -
3-methyl-2-oxobutanoate hydroxymethyltransferase | 3-Methyl-2-oxobutanoate + H2O + 5,10-Methylenetetrahydrofolate → 2-Dehydropantoate + 5,6,7,8-Tetrahydrofolate | cytosol | 2.1.2.11 | YP_001083638.1 | -
2-dehydropantoate 2-reductase | 2-Dehydropantoate + H+ + Nicotinamide adenine dinucleotide phosphate - reduced → Nicotinamide adenine dinucleotide phosphate + (R)-Pantoate | cytosol | 1.1.1.169 | YP_001083600.1 | -
Pantoate---beta-alanine ligase | Beta-Alanine + ATP + (R)-Pantoate → AMP + H+ + (R)-Pantothenate + Diphosphate | cytosol | 6.3.2.1 | YP_001083640.1 | -
Phosphoribosylaminoimidazolecarboxamide formyltransferase | 10-Formyltetrahydrofolate + 5-Amino-1-(5-Phospho-D-ribosyl)imidazole-4-carboxamide ⇌ 5-Formamido-1-(5-phospho-D-ribosyl)imidazole-4-carboxamide + 5,6,7,8-Tetrahydrofolate | cytosol | 2.1.2.3 | YP_001085216.1 or YP_001085217.1 | -
IMP cyclohydrolase | H2O + IMP ⇌ 5-Formamido-1-(5-phospho-D-ribosyl)imidazole-4-carboxamide | cytosol | 2.1.2.3, 3.5.4.10 | YP_001085216.1 or YP_001085217.1 | -
Phosphoribosylglycinamide formyltransferase | 10-Formyltetrahydrofolate + N1-(5-Phospho-D-ribosyl)glycinamide ⇌ N2-Formyl-N1-(5-phospho-D-ribosyl)glycinamide + H+ + 5,6,7,8-Tetrahydrofolate | cytosol | 2.1.2.2 | YP_001084505.1 or YP_001085625.1 | -
Phosphoribosylformylglycinamidine synthase | ATP + N2-Formyl-N1-(5-phospho-D-ribosyl)glycinamide + L-Glutamine + H2O → ADP + 2-(Formamido)-N1-(5-phospho-D-ribosyl)acetamidine + L-Glutamate + H+ + Phosphate | cytosol | 6.3.5.3 | YP_001085604.1 | -
Glycine hydroxymethyltransferase, reversible | L-Serine + 5,6,7,8-Tetrahydrofolate ⇌ Glycine + H2O + 5,10-Methylenetetrahydrofolate | cytosol | 2.1.2.1 | YP_001084099.1 or YP_001084223.1 | -
Glycine Cleavage System | Glycine + Nicotinamide adenine dinucleotide + 5,6,7,8-Tetrahydrofolate ⇌ CO2 + 5,10-Methylenetetrahydrofolate + Nicotinamide adenine dinucleotide - reduced + Ammonium | cytosol | 1.4.4.2, 1.8.1.4, 2.1.2.10 | YP_001084561.1 | -
Phosphoribosylamine---glycine ligase | ATP + Glycine + 5-Phospho-beta-D-ribosylamine ⇌ ADP + N1-(5-Phospho-D-ribosyl)glycinamide + H+ + Phosphate | cytosol | 6.3.4.13 | YP_001085218.1 | -
GAR transformylase-T | ATP + Formate + N1-(5-Phospho-D-ribosyl)glycinamide → ADP + N2-Formyl-N1-(5-phospho-D-ribosyl)glycinamide + H+ + Phosphate | cytosol | 2.1.2.- | YP_001084505.1 | -
Valine-pyruvate aminotransferase | 3-Methyl-2-oxobutanoate + L-Alanine ⇌ Pyruvate + L-Valine | cytosol | 2.6.1.66 | YP_001085320.1 | -
2-aceto-2-hydroxybutanoate synthase | 2-Oxobutanoate + H+ + Pyruvate → (S)-2-Aceto-2-hydroxybutanoate + CO2 | cytosol | 2.2.1.6 | YP_001083992.1 or (YP_001083598.1 and YP_001083599.1) | -
Acetolactate synthase | H+ + 2 Pyruvate → (S)-2-Acetolactate + CO2 | cytosol | 2.2.1.6 | YP_001083992.1 or (YP_001083598.1 and YP_001083599.1) | -
1-deoxy-D-xylulose 5-phosphate synthase | Glyceraldehyde 3-phosphate + H+ + Pyruvate → CO2 + 1-deoxy-D-xylulose 5-phosphate | cytosol | 2.2.1.7 | YP_001086105.1 | -
1-deoxy-D-xylulose reductoisomerase | 1-deoxy-D-xylulose 5-phosphate + H+ + Nicotinamide adenine dinucleotide phosphate - reduced → 2-C-methyl-D-erythritol 4-phosphate + Nicotinamide adenine dinucleotide phosphate | cytosol | 1.1.1.267 | YP_001085000.2 | -
2-C-methyl-D-erythritol 4-phosphate cytidylyltransferase | 2-C-methyl-D-erythritol 4-phosphate + CTP + H+ → 4-(cytidine 5'-diphospho)-2-C-methyl-D-erythritol + Diphosphate | cytosol | 2.7.7.60 | YP_001084924.1 | -
4-(cytidine 5'-diphospho)-2-C-methyl-D-erythritol kinase | 4-(cytidine 5'-diphospho)-2-C-methyl-D-erythritol + ATP → 2-phospho-4-(cytidine 5'-diphospho)-2-C-methyl-D-erythritol + ADP + H+ | cytosol | 2.7.1.148 | YP_001083870.1 | -
2-C-methyl-D-erythritol 2,4-cyclodiphosphate synthase | 2-phospho-4-(cytidine 5'-diphospho)-2-C-methyl-D-erythritol → 2-C-methyl-D-erythritol 2,4-cyclodiphosphate + CMP | cytosol | 4.6.1.12 | YP_001085011.1 | -
L-lactate dehydrogenase | L-Lactate + Nicotinamide adenine dinucleotide ⇌ H+ + Nicotinamide adenine dinucleotide - reduced + Pyruvate | cytosol | 1.1.1.27 | YP_001083166.1 | -
Phosphoenolpyruvate synthase | ATP + H2O + Pyruvate → AMP + 2 H+ + Phosphoenolpyruvate + Phosphate | cytosol | 2.7.9.2 | YP_001085193.1 | -
3-deoxy-D-arabino-heptulosonate 7-phosphate synthetase | D-Erythrose 4-phosphate + H2O + Phosphoenolpyruvate → 2-Dehydro-3-deoxy-D-arabino-heptonate 7-phosphate + Phosphate | cytosol | 2.5.1.54 | YP_001084693.1 or YP_001084937.1 | -
3-dehydroquinate synthase | 2-Dehydro-3-deoxy-D-arabino-heptonate 7-phosphate → 3-Dehydroquinate + Phosphate | cytosol | 4.2.3.4 | YP_001086184.1 | -
3-dehydroquinate dehydratase, irreversible | 3-Dehydroquinate → 3-Dehydroshikimate + H2O | cytosol | 4.2.1.10 | YP_001084218.1 or YP_001084912.1 or YP_001085038.1 | -
Shikimate dehydrogenase | 3-Dehydroshikimate + H+ + Nicotinamide adenine dinucleotide phosphate - reduced ⇌ Nicotinamide adenine dinucleotide phosphate + Shikimate | cytosol | 1.1.1.25, 1.1.1.282 | YP_001086108.2 | -
Shikimate kinase | ATP + Shikimate → ADP + H+ + Shikimate 5-phosphate | cytosol | 2.7.1.71 | YP_001086185.1 | -
3-phosphoshikimate 1-carboxyvinyltransferase | Phosphoenolpyruvate + Shikimate 5-phosphate ⇌ 5-O-(1-Carboxyvinyl)-3-phosphoshikimate + Phosphate | cytosol | 2.5.1.19 | YP_001085301.1 | -
Chorismate synthase | 5-O-(1-Carboxyvinyl)-3-phosphoshikimate → Chorismate + Phosphate | cytosol | 4.2.3.5 | YP_001084723.2 | -
Anthranilate synthase | Chorismate + L-Glutamine → Anthranilate + L-Glutamate + H+ + Pyruvate | cytosol | 4.1.3.27 | YP_001083351.1 or YP_001085306.1 or YP_001085376.1 | -
Anthranilate phosphoribosyltransferase | Anthranilate + 5-Phospho-alpha-D-ribose 1-diphosphate → Diphosphate + N-(5-Phospho-D-ribosyl)anthranilate | cytosol | 2.4.2.18 | YP_001085306.1 or YP_001085380.1 | -
Phosphoribosylanthranilate isomerase (irreversible) | N-(5-Phospho-D-ribosyl)anthranilate → 1-(2-Carboxyphenylamino)-1-deoxy-D-ribulose 5-phosphate | cytosol | 5.3.1.24 | YP_001085884.1 | -
Indole-3-glycerol-phosphate synthase | 1-(2-Carboxyphenylamino)-1-deoxy-D-ribulose 5-phosphate + H+ → C'-(3-Indolyl)-glycerol 3-phosphate + CO2 + H2O | cytosol | 4.1.1.48 | YP_001085381.1 | -
Tryptophan synthase (indoleglycerol phosphate) | C'-(3-Indolyl)-glycerol 3-phosphate + L-Serine → Glyceraldehyde 3-phosphate + H2O + L-Tryptophan | cytosol | 4.2.1.20 | YP_001084721.2 or YP_001085878.2 or YP_001085883.1 | -
Glyceraldehyde-3-phosphate dehydrogenase | Glyceraldehyde 3-phosphate + Nicotinamide adenine dinucleotide + Phosphate ⇌ 3-Phospho-D-glyceroyl phosphate + H+ + Nicotinamide adenine dinucleotide - reduced | cytosol | 1.2.1.12, 1.2.1.59 | YP_001085521.1 | -
Phosphoglycerate kinase | 3-Phospho-D-glycerate + ATP ⇌ 3-Phospho-D-glyceroyl phosphate + ADP | cytosol | 2.7.2.3 | YP_001084572.1 | -
Transaldolase | Glyceraldehyde 3-phosphate + Sedoheptulose 7-phosphate ⇌ D-Erythrose 4-phosphate + D-Fructose 6-phosphate | cytosol | 2.2.1.2 | YP_001085094.1 | -
Transketolase | D-Erythrose 4-phosphate + D-Xylulose 5-phosphate ⇌ D-Fructose 6-phosphate + Glyceraldehyde 3-phosphate | cytosol | 2.2.1.1 | YP_001084549.1 or (YP_001084003.1 and YP_001084004.1) | -
Glucose 6 phosphate isomerase | Beta D glucose 6 phosphate ⇌ D-Fructose 6-phosphate | cytosol | 5.3.1.9 | YP_001083161.1 | -
Glucose-6-phosphate isomerase | D-Glucose 6-phosphate ⇌ D-Fructose 6-phosphate | cytosol | 5.3.1.9 | YP_001083161.1 | -
Transketolase | Alpha-D-Ribose 5-phosphate + D-Xylulose 5-phosphate ⇌ Glyceraldehyde 3-phosphate + Sedoheptulose 7-phosphate | cytosol | 2.2.1.1 | YP_001084549.1 or (YP_001084003.1 and YP_001084004.1) | -
Triose-phosphate isomerase | Dihydroxyacetone phosphate ⇌ Glyceraldehyde 3-phosphate | cytosol | 5.3.1.1 | YP_001083396.1 | -
Tryptophan synthase (indoleglycerol phosphate) | C'-(3-Indolyl)-glycerol 3-phosphate → Glyceraldehyde 3-phosphate + Indole | cytosol | 4.1.2.8, 4.2.1.20 | YP_001085878.2 | -
Tryptophan synthase (indole) | Indole + L-Serine → H2O + L-Tryptophan | cytosol | 4.2.1.122, 4.2.1.20 | YP_001084721.2 or YP_001085883.1 | -
Anthranilate synthase 2 | Chorismate + Ammonium → Anthranilate + H2O + H+ + Pyruvate | cytosol | 4.1.3.27 | YP_001083351.1 or YP_001085376.1 | -
Chorismate mutase | Chorismate → Prephenate | cytosol | 5.4.99.5 | YP_001085113.1 or YP_001085302.1 | -
Prephenate dehydrogenase | Nicotinamide adenine dinucleotide + Prephenate → 3-(4-Hydroxyphenyl)pyruvate + CO2 + Nicotinamide adenine dinucleotide - reduced | cytosol | 1.3.1.12 | YP_001085301.1 | -
Prephenate dehydratase | H+ + Prephenate → CO2 + H2O + Phenylpyruvate | cytosol | 4.2.1.51, 4.2.1.91 | YP_001085302.1 | -
Chorismate pyruvate lyase | Chorismate → 4-Hydroxybenzoate + Pyruvate | cytosol | 4.1.3.40 | YP_001085371.1 | -
Isochorismate synthase | Chorismate ⇌ Isochorismate | cytosol | 5.4.4.2 | YP_001085393.1 | -
Isochorismatase | H2O + Isochorismate → 2,3-Dihydro-2,3-dihydroxybenzoate + Pyruvate | cytosol | 3.3.2.1 | YP_001085401.1 | -
2,3-dihydro-2,3-dihydroxybenzoate dehydrogenase | 2,3-Dihydro-2,3-dihydroxybenzoate + Nicotinamide adenine dinucleotide ⇌ 2,3-Dihydroxybenzoate + H+ + Nicotinamide adenine dinucleotide - reduced | cytosol | 1.3.1.28 | YP_001083579.1 or YP_001085598.1 | -
2,3-dihydroxybenzoate:L-serine ligase | 6 ATP + 3 2,3-Dihydroxybenzoate + 3 L-Serine → Enterochelin + 6 AMP + 6 Diphosphate + 3 H+ | cytosol | - | YP_001085599.1 or YP_001085394.1 or YP_001085587.1 | -
Dehydroshikimate dehydratase | 3-Dehydroshikimate → H2O + 3,4-Dihydroxybenzoate | cytosol | 4.2.1.118 | YP_001084911.1 | -
Enolase | D-Glycerate 2-phosphate ⇌ H2O + Phosphoenolpyruvate | cytosol | 4.2.1.11 | YP_001084927.1 | -
Pyruvate kinase | ADP + H+ + Phosphoenolpyruvate → ATP + Pyruvate | cytosol | 2.7.1.40 | YP_001083580.1 | -
Phosphoserine phosphatase (L-serine) | H2O + O-Phospho-L-serine → Phosphate + L-Serine | cytosol | 3.1.3.3 | YP_001083472.1 or YP_001084989.1 or YP_001085516.1 or YP_001086377.1 | -
Serine O-acetyltransferase | Acetyl-CoA + L-Serine ⇌ O-Acetyl-L-serine + Coenzyme A | cytosol | 2.3.1.30 | YP_001083151.1 or YP_001084437.1 or YP_001084493.1 | -
Cysteine synthase | O-Acetyl-L-serine + Hydrogen sulfide → Acetate + L-Cysteine | cytosol | 2.5.1.47, 2.5.1.65 | YP_001083260.1 or YP_001083630.1 | -
Acetyl-CoA synthetase | Acetate + ATP + Coenzyme A → Acetyl-CoA + AMP + Diphosphate | cytosol | 6.2.1.1 | YP_001083193.1 or YP_001085177.1 or YP_001086300.1 | -
Acetyl-CoA C-acetyltransferase | 2 Acetyl-CoA ⇌ Acetoacetyl-CoA + Coenzyme A | cytosol | 2.3.1.9 | YP_001084758.1 or YP_001085850.1 or YP_001085860.1 | -
3-hydroxyacyl-CoA dehydrogenase (acetoacetyl-CoA) | Acetoacetyl-CoA + H+ + Nicotinamide adenine dinucleotide - reduced ⇌ (S)-3-Hydroxybutanoyl-CoA + Nicotinamide adenine dinucleotide | cytosol | 1.1.1.35 | YP_001084291.1 or YP_001085179.1 | -
Acetyl-CoA carboxylase | Acetyl-CoA + ATP + Bicarbonate → ADP + H+ + Malonyl CoA + Phosphate | cytosol | 6.4.1.2 | YP_001085040.1 or (YP_001083659.1 and YP_001084300.1) or (YP_001083659.1 and YP_001084403.1) or (YP_001083659.1 and YP_001085040.1) or (YP_001084300.1 and YP_001085039.1) or (YP_001084300.1 and YP_001085040.1) or (YP_001084300.1 and YP_001085877.1) or (YP_001084403.1 and YP_001085039.1) or (YP_001084403.1 and YP_001085040.1) or (YP_001084403.1 and YP_001085877.1) or (YP_001085039.1 and YP_001085040.1) or (YP_001085040.1 and YP_001085877.1) | -
Citrate synthase | Acetyl-CoA + H2O + Oxaloacetate → Citrate + Coenzyme A + H+ | cytosol | 2.3.3.1, 2.3.3.16, 2.3.3.3 | YP_001085725.1 | -
Aconitase (half-reaction A, Citrate hydro-lyase) | Citrate ⇌ Cis-Aconitate + H2O | cytosol | 4.2.1.3 | - | -
Aconitase (half-reaction B, Isocitrate hydro-lyase) | Cis-Aconitate + H2O → Isocitrate | cytosol | 4.2.1.3 | YP_001085156.1 | -
Isocitrate lyase | Isocitrate → Glyoxylate + Succinate | cytosol | 4.1.3.1 | YP_001084042.1 | -
Malate synthase | Acetyl-CoA + Glyoxylate + H2O → Coenzyme A + H+ + L-Malate | cytosol | 2.3.3.9 | YP_001084630.1 | -
Fumarase | Fumarate + H2O ⇌ L-Malate | cytosol | 4.2.1.2 | YP_001083537.1 or YP_001085015.1 | -
Malate dehydrogenase | L-Malate + Nicotinamide adenine dinucleotide ⇌ H+ + Nicotinamide adenine dinucleotide - reduced + Oxaloacetate | cytosol | 1.1.1.299, 1.1.1.37 | YP_001086024.1 | -
Phosphoenolpyruvate carboxykinase (GTP) | GTP + Oxaloacetate → CO2 + GDP + Phosphoenolpyruvate | cytosol | 4.1.1.32 | YP_001085686.1 | -
Succinyl-CoA synthetase (ADP-forming) | ATP + Coenzyme A + Succinate ⇌ ADP + Phosphate + Succinyl-CoA | cytosol | 6.2.1.5 | YP_001085733.1 and YP_001085734.1 | -

Subsystem: Biosynthesis of secondary metabolites